Organism: Homo sapiens

Ligands in cell-cell communication lists:
GNAI2 (Guanine nucleotide-binding protein G(i) subunit alpha-2): listed by CellTalkDB, EMBRACE (via LIANA), LIANA consensus, LRdb, OmniPath ligrecextra, Ramilowski 2015, connectomeDB2020, iTALK; plasma membrane ligand; literature supported; PMID 26198319, 32196115, 11168387, 35637350
TCN2 (Transcobalamin-2): listed by CellTalkDB, EMBRACE (via LIANA), LIANA consensus, LRdb, NicheNet v2, OmniPath ligrecextra, Ramilowski 2015, iTALK; putative; PMID 32196115
Anandamide: listed by MEBOCOST, MetaLinksDB; metabolite receptor; metabolite activation; metabolite binding; score 999; metabolite inhibition; PMID 17935697, 26900150
MG(0:0/20:4(5Z,8Z,11Z,14Z)/0:0): listed by MEBOCOST, MetaLinksDB; metabolite receptor; metabolite activation; metabolite binding; score 997
(-)-Morphine: listed by MetaLinksDB; metabolite binding; score 996; metabolite inhibition
12-Keto-leukotriene B4: listed by MetaLinksDB; metabolite activation
2-Arachidonyl Glycerol ether: listed by MetaLinksDB; metabolite binding; score 941; score 965
2AG (made or released through DAGLA): listed by CellChatDB v2; 2-AG signalling; non-protein signaling; PMID 15115777
2AG (made or released through DAGLB): listed by CellChatDB v2; 2-AG signalling; non-protein signaling; PMID 15115777
2arachidonoylglycerol (made or released through DAGLA): listed by CellPhoneDB v5; Signaling by Arachidonoylglycerol; ligand-receptor
2arachidonoylglycerol (made or released through DAGLB): listed by CellPhoneDB v5; Signaling by Arachidonoylglycerol; ligand-receptor
AGT (Angiotensinogen): listed by NicheNet v1; predicted
APLN (Apelin): listed by NicheNet v1; predicted
Acetaldehyde: listed by MetaLinksDB; metabolite binding; score 407
Acetylcholine: listed by MetaLinksDB; metabolite activation; score 949
Adenosine: listed by MetaLinksDB; metabolite binding; score 939
Adrenoyl ethanolamide: listed by MetaLinksDB; metabolite binding; score 765
Alfentanil: listed by MetaLinksDB; metabolite binding; score 273
Amitriptyline: listed by MetaLinksDB; metabolite binding; score 345
Amoxapine: listed by MetaLinksDB; metabolite binding; score 214
Amphetamine: listed by MetaLinksDB; metabolite binding; score 482
Arachidonoyl Serinol: listed by MetaLinksDB; metabolite pred_bind; score 472; metabolite binding
C5 (Complement C5): listed by NicheNet v1; predicted
CCL19 (C-C motif chemokine 19): listed by NicheNet v1; predicted
CCL20 (C-C motif chemokine 20): listed by NicheNet v1; predicted
CCL21 (C-C motif chemokine 21): listed by NicheNet v1; predicted
CCL25 (C-C motif chemokine 25): listed by NicheNet v1; predicted
CCL27 (C-C motif chemokine 27): listed by NicheNet v1; predicted
CCL28 (C-C motif chemokine 28): listed by NicheNet v1; predicted
CCL5 (C-C motif chemokine 5): listed by NicheNet v1; predicted
CORT (Cortistatin): listed by NicheNet v1; predicted
CXCL10 (C-X-C motif chemokine 10): listed by NicheNet v1; predicted
CXCL11 (C-X-C motif chemokine 11): listed by NicheNet v1; predicted
CXCL12 (Stromal cell-derived factor 1): listed by NicheNet v1; predicted
CXCL13 (C-X-C motif chemokine 13): listed by NicheNet v1; predicted
CXCL16 (C-X-C motif chemokine 16): listed by NicheNet v1; predicted
CXCL2 (C-X-C motif chemokine 2): listed by NicheNet v1; predicted
CXCL3 (C-X-C motif chemokine 3): listed by NicheNet v1; predicted
CXCL5 (C-X-C motif chemokine 5): listed by NicheNet v1; predicted
CXCL6 (C-X-C motif chemokine 6): listed by NicheNet v1; predicted
CXCL9 (C-X-C motif chemokine 9): listed by NicheNet v1; predicted
Carvedilol: listed by MetaLinksDB; metabolite binding; score 274
Chlorpromazine: listed by MetaLinksDB; metabolite binding; score 267
Ciprofloxacin: listed by MetaLinksDB; metabolite binding; score 282
Clenbuterol: listed by MetaLinksDB; metabolite binding; score 276
Cyclohexylamine: listed by MetaLinksDB; metabolite binding; score 307
D-Mannose: listed by MetaLinksDB; metabolite binding; score 322
DAGLA (Diacylglycerol lipase-alpha): listed by OmniPath ligrecextra; PMID 15115777
DAGLB (Diacylglycerol lipase-beta): listed by OmniPath ligrecextra; PMID 15115777
Desipramine: listed by MetaLinksDB; metabolite binding; score 864; metabolite activation
Dihomo-gamma-linolenoylethanolamide: listed by MetaLinksDB; metabolite binding; score 689
Docosahexaenoyl Ethanolamide: listed by MetaLinksDB; metabolite binding; score 258
Dopamine: listed by MetaLinksDB; metabolite binding; score 976
Eicosapentaenoyl Ethanolamide: listed by MetaLinksDB; metabolite binding; score 343
GAL (Galanin peptides): listed by NicheNet v1; predicted
Glycine: listed by MetaLinksDB; metabolite binding; score 436
Histamine: listed by MetaLinksDB; metabolite binding; score 942; metabolite activation
INSL5 (Insulin-like peptide INSL5): listed by NicheNet v1; predicted
N-(2-Hydroxyisobutyl)-2,4,8,10,12-tetradecapentaenamide: listed by MetaLinksDB; metabolite binding; score 204; score 436
N-Isobutyl-2,4,8,10,12-tetradecapentaenamide: listed by MetaLinksDB; metabolite binding; score 487
NPY (Pro-neuropeptide Y): listed by NicheNet v1; predicted
Norepinephrine: listed by MetaLinksDB; metabolite binding; score 987; metabolite inhibition
Nortriptyline: listed by MetaLinksDB; metabolite binding; score 286
O-Arachidonoyl Ethanolamine: listed by MetaLinksDB; metabolite binding; score 882; metabolite activation
Oleoylethanolamide: listed by MetaLinksDB; metabolite binding; score 801
Orlistat: listed by MetaLinksDB; metabolite binding; score 615
Oxymetazoline: listed by MetaLinksDB; metabolite binding; score 270
PA(16:0/16:0): listed by MetaLinksDB; metabolite binding; score 322
PDYN (Proenkephalin-B): listed by NicheNet v1; predicted
PE(16:0/16:0): listed by MetaLinksDB; metabolite binding; score 322
PENK (Proenkephalin-A): listed by NicheNet v1; predicted
PF4 (Platelet factor 4): listed by NicheNet v1; predicted
PMCH (Pro-MCH): listed by NicheNet v1; predicted
PNOC (Prepronociceptin): listed by NicheNet v1; predicted
POMC (Pro-opiomelanocortin): listed by NicheNet v1; predicted
PPBP (Platelet basic protein): listed by NicheNet v1; predicted
PPY (Pancreatic polypeptide prohormone): listed by NicheNet v1; predicted
PYY (Peptide YY): listed by NicheNet v1; predicted
Palmitic acid: listed by MetaLinksDB; metabolite binding; score 511; metabolite activation
Polyoxyethylene 40 monostearate: listed by MetaLinksDB; metabolite binding; score 287
Prazosin: listed by MetaLinksDB; metabolite binding; score 366
Prostaglandin E1: listed by MetaLinksDB; metabolite binding; score 271
Prostaglandin E2: listed by MetaLinksDB; metabolite binding; score 935
RLN3 (Relaxin-3): listed by NicheNet v1; predicted
Retinal: listed by MetaLinksDB; metabolite binding; score 322
SAA1 (Serum amyloid A-1 protein): listed by NicheNet v1; predicted
SST (Somatostatin): listed by NicheNet v1; predicted
Serotonin: listed by MetaLinksDB; metabolite binding; score 937
Stearoylethanolamide: listed by MetaLinksDB; metabolite binding; score 342
Tamsulosin: listed by MetaLinksDB; metabolite binding; score 325
Thioproperazine: listed by MetaLinksDB; metabolite binding; score 275
Thymidine: listed by MetaLinksDB; metabolite binding; score 205
Trazodone: listed by MetaLinksDB; metabolite binding; score 209
Trehalose: listed by MetaLinksDB; metabolite binding; score 322
Valsartan: listed by MetaLinksDB; metabolite binding; score 417; metabolite activation
beta-Ionone: listed by MetaLinksDB; metabolite binding; score 322

Receptor: CNR1
Protein name: Cannabinoid receptor 1